The mechanism through which PTPN22 blocks proapoptotic and enhances antiapoptotic BCR signals
Overexpression of the autoimmunity-associated phosphatase PTPN22 promotes survival of antigen-stimulated CLL cells by selectively activating AKT. Roberto Negro, et al. Blood. 2012 Jun 28;119(26):6278-6287. PMC3383194, Figure 7

Schematic representation of the mechanism through which PTPN22 blocks proapoptotic and enhances antiapoptotic BCR signals. PTPN22 prevents LYN activation by dephosphorylating the activating Y397 residue. This results in impaired activation of downstream signaling pathways, including pathways that transduce the proapoptotic BCR signal. However, inactivation of LYN by PTPN22 also prevents recruitment and activation of SHIP, which is a key negative regulator of the PI3K/AKT pathway. In the absence of SHIP, AKT continues to be activated by phosphatidylinositol 3,4,5-trisphosphate (PIP3), resulting in a net increase in AKT activity despite the overall attenuation of the BCR signal. Tyrosine residues that are directly phosphorylated by LYN are indicated by “P” in the pentagon.

Text mining of the figure suggests these Homo sapiens genes: CD22, BCR, LYN, SYK, BLNK, PTPN22, PLCG2
